Novel Experimental Therapies for Treatment of Pulmonary Arterial Hypertension
Novel Experimental Therapies for Treatment of Pulmonary Arterial Hypertension. Ronald Zolty. J Exp Pharmacol. 2021;13:817-857. PMC8380049, F3

Growth factors and tyrosine kinases (TK) signaling pathway.
